Bioinformatic identification of differentially expressed genes associated with hepatocellular carcinoma prognosis
Bioinformatic identification of differentially expressed genes associated with hepatocellular carcinoma prognosis. Xu Huang, et al. Medicine (Baltimore). 2022 Sep 23;101(38):e30678. PMC9509045, F5

The KEGG pathway enrichment analysis of the 27 selected genes. The data showed that level of Cyclin B1, CDK1, MAD2L1, and BUB1B was markedly enhanced in the cell cycle pathway. The red arrows point out the position of these genes. CycB, Cyclin B1; Mad2, MAD2L1; BubR1, BUB1B. BUB1B = mitotic checkpoint serine/threonine kinase B, CDK1 = Cyclin-dependent kinase 1, KEGG = Kyoto Encyclopedia of Genes and Genomes, MAD2L1 = Mitotic arrest deficient 2 like 1.

Candidate Homo sapiens genes, from OCR of the figure and alias matching: GSK3B, ORC1, ORC2, ORC3, ORC4, SKP2, E2F4, SMAD2, SMAD3, SMAD4, CDK2, E2F1, CDC6, MDM2, PCNA, CDC45, CDC7, DBF4, CDC25A, BUB1, MYT1, BUB3, PLK1, SMC3, CD14
Candidate Mus musculus genes, from OCR of the figure and alias matching: Gsk3b, Orc1, Orc2, Orc3, Orc4, Skp2, E2f4, Smad2, Smad3, Smad4, Mcm2, Mcm3, Mcm4, Mcm5, Mcm7, Cdk2, E2f1, Cdc6, Mdm2, Pcna, Cdc45, Cdc7, Dbf4, Cdc25a, Cdk1, ap, tp, Bub1, Myt1, Bub3, Plk1, Smc3, Rad21, Esp1, Cd14
